Biosynthesis/ acquisition of methionine/ S-adenosylmethionine/ based on similarity

Organism: Bacillus subtilis 168
Source: SubtiWiki functional category

Parent categories: Metabolism > Amino acid/ nitrogen metabolism > Biosynthesis/ acquisition of amino acids

Genes and their functions:
- ybgG (BSU_02410): biosynthesis of methionine
   product: homocysteine methyltransferase
   reaction: S-methyl-L-methionine + L-homocysteine => 2 L-methionine (according to UniProt)
   cofactors: Zn2+ (according to UniProt)
- yitJ (BSU_11010): methionine biosynthesis, tetrahydrofolate interconversion
   product: bifunctional homocysteine S-methyltransferase/5,10-methylenetetrahydrofolate reductase
   EC: 2.1.1.13
   reaction: S-methyl-L-methionine + L-homocysteine => 2 L-methionine (according to UniProt); 5-methyltetrahydrofolate + NAD(P)+ => 5,10-methylenetetrahydrofolate + NAD(P)H (according to UniProt)
   cofactors: FAD (according to UniProt); Zn2+ (according to UniProt)
   localization: membrane associated [PMID 18763711]
- yoaD (BSU_18560): methionine biosynthesis
   reaction: YoaD is likely to convert 3-phosphoglycerate to serine for use in methionine biosynthesis (based on S-box regulation)
- yxjG (BSU_38960): unknown
   product: putative methionine synthase
   modification: S-bacillithiolation upon hypochlorite stress on Cys-346 [PMID 21749987]
- yxjH (BSU_38950): unknown
   product: putative methionine synthase
